EC 2.7.7.23: UDP-N-acetylglucosamine diphosphorylase (BRENDA) (part 5 of 8)
Reaction: UTP + N-acetyl-alpha-D-glucosamine 1-phosphate = diphosphate + UDP-N-acetyl-alpha-D-glucosamine

Function (continued):
- metabolism (the enzyme is involved in biosyntheis of UDP-N-acetylglucosamine); Sulfurisphaera tokodaii [Dadashipour 2018]
- metabolism (the enzyme is involved in the cell wall biosynthesis of Gram-negative organisms); Escherichia coli [Sharma 2016b]
- metabolism (the enzymeis involved in the UDP-N-acetylglucosamine synthesis pathway, overview); Mycobacterium tuberculosis [Rani 2015]
- metabolism (the first committed step in the biosynthesis of peptidoglycan involves the formation of uridine diphosphate-N-acetylglucosamine (UDP-GlcNAc) from uridine triphosphate (UTP) and GlcNAc-1-phosphate. This reactionis catalysed by N-acetylglucosamine-1-phosphate uridyltransferase (GlmU), a bifunctional enzyme with two independent active sites that possess acetyltransferase and uridyltransferase activities); Mycobacterium tuberculosis [Tran 2013]
- metabolism (the mmy-encoded N-acetylglucosamine pyrophosphorylase impacts multiple Drosophila developmental events via the action of several different downstream transferases, some of which modify proteins and lipids with GlcNAc); Drosophila melanogaster [Humphreys 2013]
- metabolism (uridine diphosphate N-acetylglucosamine pyrophosphorylase catalyzes the final step in the synthesis of UDP-GlcNAc, which is involved in cell-wall biogenesis in plants and fungi and in protein glycosylation); Entamoeba histolytica [Edwards 2015]
- physiological function (N-acetyl-glucosamine-1-phosphate uridyltransferase (GlmU) is a bifunctional enzyme involved in bacterial cell wall synthesis and is exclusive to prokaryotes); Mycobacterium tuberculosis [Jagtap 2012]
- physiological function (N-acetylglucosamine-1-phosphate uridyltransferase (GlmU) is a bifunctional enzyme, its N- and C-terminal domains catalyze uridyltransferase, EC 2.7.7.23, and acetyltransferase, EC 2.3.1.157, activities, respectively. Final product of GlmU catalyzed reaction); Escherichia coli [Wang 2015b]
- physiological function (N-acetylglucosamine-1-phosphate uridyltransferase (GlmU) is a pivotal bifunctional enzyme, its N- and C-terminal domains catalyze uridyltransferase, EC 2.7.7.23, and acetyltransferase, EC 2.3.1.157, activities, respectively. Final product of GlmU catalyzed reaction, uridine-diphospho-N-acetylglucosamine (UDP-GlcNAc), acts as sugar donor providing GlcNAc residues in the synthesis of peptidoglycan and a disaccharide linker (D-N-GlcNAc-1-rhamnose), the key structural components of Mycobacterium tuberculosis cell wall); Mycobacterium tuberculosis [Rani 2015]
- physiological function (SPL29 or UAP1 is probably involved in regulating leaf senescence and defence responses in rice. Leaf senescence is a complex process controlled by a large number of different genes); Oryza sativa Japonica Group [Wang 2015a]
- physiological function (UDP-N-acetylglucosamine diphosphorylase of Bombyx mori (BmUAP) is an essential enzyme for chitin synthesis in insects. The higher levels of gene expression in integument infer that BmUAP has a significant role in cuticle formation and molting); Bombyx mori [Palaka 2019]
- physiological function (UDP-N-acetylglucosamine pyrophosphorylase (UNAcP) is a key enzyme to construct the fungal cell wall); Moniliophthora perniciosa [Santos Junior 2013]
- physiological function (because the multifunctional ST0452 protein is capable of catalyzing the last two reactions (Ec 2.3.1.157 and EC 2.7.7.23 (UDP-N-acetylglucosamine diphosphorylase)) of the bacteria-type four-step biosynthesis pathway of UDP-GlcNAc from fructose 6-phosphate, the ST0452 protein plays an important role for the bacteria-type UDP-GlcNAc biosynthesis pathway in this archaeon); Sulfurisphaera tokodaii [Zhang 2010]
- physiological function (down-regulation of transcripts by RNA interference prevents larval growth or results in pupal paralysis, depending on time of injection of double-stranded RNAs. Down-regulation of transcripts at the mature adult stage results in cessation of oviposition in females, as well as fat body depletion and eventual death in both sexes); Tribolium castaneum [Arakane 2011]
- physiological function (down-regulation of transcripts by RNA interference results for isoform UAP1 in specific arrest at the larval-larval, larval-pupal or pupal-adult molts, depending on time of injection of double-stranded RNAs, loss of structural integrity and chitin staining and loss of peritrophic matrix-associated chitin. Down-regulation of transcripts at the mature adult stage results in cessation of oviposition in females, as well as fat body depletion and eventual death in both sexes); Tribolium castaneum [Arakane 2011]
- physiological function (injection of early second- and fifth-instar nymphs (1-day-old) or middle second- and fifth-instar nymphs (3- to 4-day-old) with UAP2 RNAi does not interfere with normal development and molting of insects); Locusta migratoria [Liu 2013]
- physiological function (injection of early second- and fifth-instar nymphs (1-day-old) with UAP1 RNAi results in 100% mortality 2 days after the injection. Injection of middle second- and fifth-instar nymphs (3- to 4-day-old) with UAP1 RNAi results in 100% mortality during their next molting process); Locusta migratoria [Liu 2013]
- physiological function (knockdown of UAP1 reduces chitin contents in whole larvae and integument samples, thinned tracheal taenidia, impairs larval-larval molt, larval-pupal ecdysis and adult emergence. Combined knockdown of UAP1 and UAP2 causes an additive negative effect); Leptinotarsa decemlineata [Shi 2016]
- physiological function (silencing of LdUAP2 significantly reduces foliage consumption, decreases chitin content in midgut samples, damages peritrophic matrix, and retards larval growth); Leptinotarsa decemlineata [Shi 2016]
- physiological function (spl29 mutants display early leaf senescence, chloroplast degradation and both upregulation of senescence transcription factors and senescence-associated genes, and downregulation of photosynthesis-related genes. Defence responses are induced in the spl29 mutant. Reactive oxygen species, including O2 and H2O2, accumulate in spl29 plants, there is also increased malondialdehyde content. The plant hormones jasmonic acid and abscisic acid also accumulate in spl29 plants); Oryza sativa Japonica Group [Wang 2015a]
- physiological function (the JNK/AP-1 signaling cascade transcriptionally activates BMP signaling in leading edge epidermal cells, while the mummy (mmy) gene product is required for dorsal closure, and functions as a BMP signaling antagonist. The evolutionarily conserved JNK/AP-1 (Jun N-terminal kinase/activator protein 1) and BMP (bone morphogenetic protein) signaling cascades are deployed hierarchically to regulate dorsal closure in the fruit fly Drosophila melanogaster. The mmy gene product is a type of epidermal BMP regulator that transforms a BMP ligand from a long to a short range signal. Gene mmy codes for the single UDP-N-acetylglucosamine pyrophosphorylase in Drosophila, and its requirement for attenuating epidermal BMP signaling during dorsal closure points to another role for glycosylation in defining a highly restricted BMP activity field in the fly. In addition to being the building block of chitin, UDP-GlcNAc is an essential precursor for the synthesis of heparin and chondroitin sulfate proteoglycans, the former having been shown to play an essential role in modulating the effects of Dpp/BMP, Wingless (Wg)/WNT, and Hedgehog (Hh) morphogen signaling in Drosophila and other eukaryotes, usually as a facilitator of long-range signaling. Crucial role for Mmy in regulating embryonic Dpp signaling. Mmy modulation of Dpp signaling is Dpp-dependent and AP-1-independent); Drosophila melanogaster [Humphreys 2013]
- physiological function (the ST0452 protein, a thermostable protein isolated from the thermophilic archaeon Sulfolobus tokodaii, is a bifunctional protein exhibiting sugar-1-phosphate nucleotidylyltransferase (sugar-1-PNTase) and amino-sugar-1-phosphate acetyltransferase activities. ST0452 protein exhibits increased activity following single amino acid substitutions of Ala); Sulfurisphaera tokodaii [Honda 2017b]
- physiological function (the acetyl- and uridyltransferase activities of GlmUMtb are independently essential for bacterial survival in vitro, and GlmUMtb is also essential for mycobacterial survival in THP-1 cells as well as in guinea pigs. The administration of Oxa33, a novel oxazolidine derivative that specifically inhibits GlmUMtb, to infected mice results in significant decrease in the bacillary load. The synthesis of the two metabolic intermediates N-acetylglucosamine-1-phosphate (GlcNAc-1-P) and UDP-GlcNAc is catalyzed by the C- and N-terminal domains, respectively); Mycobacterium tuberculosis [Soni 2015]
- physiological function (the bifunctional UDP-N-acetylglucosamine pyrophosphorylase/glucosamine-1-phosphate N-acetyltransferase enzyme GlmU is an essential gene in Yersinia); Yersinia pseudotuberculosis [Patin 2015]
- physiological function (the bifunctional enzyme is found exclusively in bacteria and catalyzes the development of uridine diphosphate-N-acetylglucosamine (UDP-GlcNAc), an essential intermediate in peptidoglycan biosynthesis in Mycobacterium tuberculosis (Mtb)); Mycobacterium tuberculosis [Patel 2020]
- physiological function (the enzyme binds N-acetylglucosamine-1-phosphate and UTP, and catalyzes an uridyltransfer reaction to synthesize UDP-GlcNAc, an important precursor for cell-wall biosynthesis); Mycobacterium tuberculosis [Vithani 2014]
- physiological function (the enzyme catalyzes the final reaction in the biosynthesis of UDP-GlcNAc, an essential metabolite in many organisms including Trypanosoma brucei,); Trypanosoma brucei [Urbaniak 2013]
- physiological function (the enzyme functions in the formation of extracellular matrix by producing N-acetylglucosamine (GlcNAc) residues needed for chitin biosynthesis and protein glycosylation); Locusta migratoria [Liu 2013]
- physiological function (the enzyme is essential for chitin synthesis); Bombyx mori [Palaka 2019]
- physiological function (the enzyme is involved in biosynthesis of UDP-N-acetyl-alpha-D-glucosamine, an activated and essential form of N-acetyl-alpha-D-glucosamine that is an important component in the polysaccharide structure of most organisms); Sulfurisphaera tokodaii [Zhang 2007a]
- physiological function (the enzyme is involved in the biosynthesis of chitin, an essential component of the epidermal cuticle and midgut peritrophic matrix in insects); Leptinotarsa decemlineata [Shi 2016]
- physiological function (the enzyme is one of the pathogen proteins that bind to human interleukin-8, IL-8. The binding interaction of mycobacterial proteins AtsG, GlmU and SahH with human IL-8 may indicate that these proteins participate in the modulation of the early events of infection with tubercle bacilli and could affect pathogen attachment to target cells. Interleukin-8 belongs to the family of CXC chemokines and functions as a chemoattractant and activator of different subsets of leukocytes); Mycobacterium tuberculosis [Dziadek 2016]
- physiological function (the mmy gene product isoform RA is an orthologue of the yeast N-acetylglucosamine diphosphorylase QRI1. In Drosophila melanogaster, mmy mutants exhibit a variety of highly penetrant phenotypes, ranging from cuticle defects associated with a failure to synthesize chitin to cuticle defects associated with well-characterized decapentaplegic-dependent closure abnormalities. UDP-N-acetylglucosamine diphosphorylase activity is required to spatially limit decapentaplegic, the Drosophila melanogaster BMP homolog, activity in a JNK/AP-1-independent fashion); Drosophila melanogaster [Humphreys 2013]
- physiological function (the product of the GlmU catalyzed reactions, UDP-N-acetylglucosamine, is a significant precursor for the peptidoglycan and LPS biosynthesis in Gram-positive and Gram-negative bacteria, respectively); Escherichia coli [Sharma 2015]
- physiological function N-acetylglucosamine-1-phosphate uridyltransferase (GlmU) is exclusive to prokaryotes and a bifunctional enzyme that synthesizes UDP-GlcNAc, an important component of the cell wall of many microorganisms; Mycobacterium tuberculosis [Jagtap 2013]

Expression:
- down-regulated (a decrease in 20-hydroxyecdysone by RNA interference of an ecdysteroidogenesis gene LdSHD and a 20-hydroxyecdysone signaling gene LdFTZ-F1 repress the expression of the two LdUAPs in Leptinotarsa decemlineata. A decrease in Juvenile hormone (JH) by silencing of a JH biosynthesis gene LdJHAMT downregulates LdUAP1 converse effects); Leptinotarsa decemlineata [Shi 2016]
- down-regulated (a decrease in 20-hydroxyecdysone by RNA interference of an ecdysteroidogenesis gene LdSHD and a 20-hydroxyecdysone signaling gene LdFTZ-F1 repress the expression of the two LdUAPs in Leptinotarsa decemlineata. Juvenile hormone (JH), a JH analogue pyriproxyfen and an increase in JH by RNAi of an allatostatin gene LdAS-C downregulate LdUAP1); Leptinotarsa decemlineata [Shi 2016]
- down-regulated (a decrease in 20-hydroxyecdysone by RNAi of an ecdysteroidogenesis gene SHD and a 20E signaling gene FTZ-F1 repress the expression); Leptinotarsa decemlineata [Shi 2016]
- down-regulated (a decrease in 20-hydroxyecdysone by RNAi of an ecdysteroidogenesis gene SHD and a 20E signaling gene FTZ-F1 repress the expression. Juvenile hormone, juvenile hormone analog pyriproxyfen and an increase in juvenile hormone by RNAi of allatostatin gene AS-C downregulate UAP1); Leptinotarsa decemlineata [Shi 2016]
- up-regulated (20-hydroxyecdysone (20E) regulates the BmUAP expression. The expression levels of BmUAP in 20E-treated larvae are analyzed at 3, 6, 12, 24, 48, and 72 h, which reveals that the expression of BmUAP is mild at 3 h and reached to a peak at 12 h and decreases thereafter. In control larvae, the expression levels of BmUAP are absent initially at 3, 6, 12 h with mild expression at 24 and 48 h, reaching to a peak at 72 h); Bombyx mori [Palaka 2019]
- up-regulated (20-hydroxyecdysone and an ecdysteroid agonist halofenozide activated the expression of the two LdUAPs in Leptinotarsa decemlineata. A decrease in Juvenile hormone (JH) by silencing of a JH biosynthesis gene LdJHAMT upregulates LdUAP1 converse effects); Leptinotarsa decemlineata [Shi 2016]
- up-regulated (20-hydroxyecdysone and an ecdysteroid agonist halofenozide activated the expression of the two LdUAPs in Leptinotarsa decemlineata. Juvenile hormone (JH), a JH analogue pyriproxyfen and an increase in JH by RNAi of an allatostatin gene LdAS-C upregulate LdUAP2); Leptinotarsa decemlineata [Shi 2016]
- up-regulated (20-hydroxyecdysone and ecdysteroid agonist halofenozide activate the expression of the UAP1); Leptinotarsa decemlineata [Shi 2016]
- up-regulated (20-hydroxyecdysone and ecdysteroid agonist halofenozide activate the expression of the UAP2. Juvenile hormone, juvenile hormone analog pyriproxyfen and an increase in juvenile hormone by RNAi of allatostatin gene AS-C upregulate UAP2); Leptinotarsa decemlineata [Shi 2016]
- up-regulated (the enzyme expression is significantly upregulated in the group treated with double-stranded chitin synthase 1-RNA); Lepeophtheirus salmonis [Braden 2020]
- up-regulated (the expression levels of the enzyme periodically increase during molting stage and decrease after ecdysis. Enzyme gene expression is strongly regulated by exogenous 20E); Bombyx mori [Palaka 2019]

Localisation:
- the enzyme sequence cotains no signal peptide and transmembrane regions; Locusta migratoria [Liu 2013]
- cytoplasm; Homo sapiens, Sus scrofa, Escherichia coli, Candida albicans, Bombyx mori [Wang-Gillam 1998, Brown 1999, Maruyama 2007, Palaka 2019]
- soluble; Sus scrofa [Szumilo 1996]

Source tissue:
- developmental expression pattern of LmUAP1, overview. The expression of LmUAP1 is significantly higher during the early embryogenesis (days 2-4) than the rest of the embryogenetic stages, highest expression is found just after fourth-instar nymph molting, but the expression gradually declined; Locusta migratoria [Liu 2013]
- developmental expression pattern of LmUAP2, overview. The expression of LmUAP2 is relatively consistent during the embryogenesis except for the 5-day-old eggs, in which the expression is 1.5 to 3fold higher than those in other days. The expression level of LmUAP2 is relatively consistent during the stages of after fourth-instar nymph molting and fifth-instar nymphs molted to adults; Locusta migratoria [Liu 2013]
- developmental expression pattern of enzyme LdUAP1, tissue and temporal expression profiles of LdUAP1 and LdUAP2, overview; Leptinotarsa decemlineata [Shi 2016]
- developmental expression pattern of enzyme LdUAP2, tissue and temporal expression profiles of LdUAP1 and LdUAP2, overview; Leptinotarsa decemlineata [Shi 2016]
- expression of BmUAP mRNA was observed in all the tissues and body parts considered for the study among which, integument is observed to have higher levels of expression, followed by salivary gland and gut tissues. Expression is observed to be low in malpighian tubules and fat bodies and least in the head capsule; Bombyx mori [Palaka 2019]
- widely expressed in all the major tissues besides chitin-containing tissues and consistently expressed throughout early embryogenesis, egg hatch and nymphal development; Locusta migratoria [Liu 2013]
- widely expressed in all the major tissues besides chitin-containing tissues. High expression of UAP1 is detected during early embryogenesis, then decreases greatly, and slowly increases before egg hatch. During nymphal development, the highest expression of LmUAP1 appears just after molting but declines in each intermolting period and then increases before molting to the next stage; Locusta migratoria [Liu 2013]
- aorta; Sus scrofa [Szumilo 1996]
- bloodstream form; Trypanosoma brucei [Urbaniak 2013]
- brain; Ovis aries, Sus scrofa [Pattabiraman 1961, Szumilo 1996]
- embryo (expression early in embryogenesis, expression occurs ubiquitously and uniformly in the cellular blastoderm and accumulates in the developing mesoderm, gut primordia, and trachea); Drosophila melanogaster [Humphreys 2013]
- embryo (temporal profile of mmy transcription in early embryogenesis, overview); Drosophila melanogaster [Humphreys 2013]
- epidermal cell; Drosophila melanogaster [Humphreys 2013]
- epidermis; Leptinotarsa decemlineata [Shi 2016]
- fat body; Leptinotarsa decemlineata, Bombyx mori [Shi 2016, Palaka 2019]
- fat body (low expression); Bombyx mori [Palaka 2019]
- foregut; Leptinotarsa decemlineata [Shi 2016]
- foregut (high expression); Bombyx mori [Palaka 2019]
- ganglion (ventral); Leptinotarsa decemlineata [Shi 2016]
- gut; Bombyx mori [Palaka 2019]
- head; Bombyx mori [Palaka 2019]
- head (lowest expression); Bombyx mori [Palaka 2019]
- heart; Sus scrofa [Szumilo 1996]
- HEK-293T cell; Homo sapiens [Debets 2020]
- hemocyte; Leptinotarsa decemlineata [Shi 2016]
- hindgut; Leptinotarsa decemlineata [Shi 2016]
- hindgut (high expression); Bombyx mori [Palaka 2019]
- integument (high expression); Bombyx mori [Palaka 2019]
- integument (highest expression); Bombyx mori [Palaka 2019]
- K-562 cell; Homo sapiens [Debets 2020]
- kidney; Sus scrofa [Szumilo 1996]
- larva; Leptinotarsa decemlineata, Bombyx mori [Shi 2016, Palaka 2019]
- larva (glmU expression profiles are monitored during the molting and feeding stages of silkworm larvae); Bombyx mori [Palaka 2019]
- leaf; Oryza sativa Japonica Group [Wang 2015a]
- liver; Bos taurus, Sus scrofa [Strominger 1959, Szumilo 1996, Wang-Gillam 1998]
- lung; Sus scrofa [Szumilo 1996]
- malpighian tubule; Leptinotarsa decemlineata, Bombyx mori [Shi 2016, Palaka 2019]
- malpighian tubule (low expression); Bombyx mori [Palaka 2019]
- midgut; Leptinotarsa decemlineata [Shi 2016]
- midgut (high expression); Bombyx mori [Palaka 2019]
- muscle (thoracic); Leptinotarsa decemlineata [Shi 2016]
- pancreas (very high activity); Sus scrofa [Szumilo 1996]
- salivary gland; Bombyx mori [Palaka 2019]
- salivary gland (high expression); Bombyx mori [Palaka 2019]
- seedling; Oryza sativa Japonica Group [Wang 2015a]
- sperm; Homo sapiens [Wang-Gillam 1998]
- spleen; Sus scrofa [Szumilo 1996]
- testis; Homo sapiens [Mio 1998, Wang-Gillam 1998]
- trachea; Leptinotarsa decemlineata [Shi 2016]

Post-translational modification:
- phosphoprotein (the enzyme is regulated by PknB via phosphorylation at Thr418 causing downregulation of acetyltransferase activity leaving its uridyltransferase activity unaffected, identification of phosphorylation site by mass spectrometry); Mycobacterium tuberculosis [Jagtap 2012]

Variants:
- N-acetyl-D-glucosamine-1-phosphate uridylyltransferase activity of the mutant enzyme deletion mutant lacking the 170-residue C-terminal domain remains in the truncated enzyme after 5 min of heating at 65 °C but is completely removed by treatment over 70°C; Sulfurisphaera tokodaii [Zhang 2005b]
- ST0452 proteins exhibiting a further increase in activity are created using a site saturation mutagenesis strategy at the 97th position. Kinetic analyses show that the increased activities of the mutant proteins are principally due to increased apparent kcat values. Nine double-mutant ST0452 proteins are generated with the intent of obtaining enzymes exhibiting a further increase in catalysis, but all show less than 15% of the wild-type N-acetyl-D-glucosamine-1-phosphate uridyltransferase (GlcNAc-1-P UTase) activity. The Y97A mutant exhibits the highest activity of the single-mutant proteins. Analysis of mutant ST0452 proteins generated using a site saturation mutagenesis strategy at the 97th position, overview; Sulfurisphaera tokodaii [Honda 2017b]
- construction of Mycobacterium tuberculosis mutant strains overproducing GlmU allows determination of the contribution of the protein to mycobacterial entry into human neutrophils; Mycobacterium tuberculosis [Dziadek 2016]
- construction of expression vectors encoding a series of ST0452 C-terminal deletion mutants with hexahistidine tags at their C-termini, designated pST0452(DC005)H, pST0452(DC011)H, pST0452(DC021)H, pST0452(DC031)H, pST0452(DC041) H, pST0452(DC051)H, pST0452(DC071)H, pST0452 (DC121)H and pST0452(DC171)H. The deletion mutants retain the same tertiary structures as the wild-type ST0452 protein; Sulfurisphaera tokodaii [Zhang 2015]
- for industrial applications, activity needs to be increased without decreasing thermostability. To enhance this activity, mutations are introduced into the amino acid residues located within the predicted reaction centre by targeted mutagenesis. All 12 mutant ST0452 proteins show no decrease in thermostability. Among them, six mutant proteins are found to have increased UDP-N-acetylglucosamine diphosphorylase activity under optimal reaction conditions with sufficient substrates or an appropriate metal ion; Sulfurisphaera tokodaii [Zhang 2007a]
- knockdown of LdUAP1 or combined knockdown of LdUAP1 and LdUAP2; Leptinotarsa decemlineata [Shi 2016]
- knockdown of LdUAP2 or combined knockdown of LdUAP1 and LdUAP2; Leptinotarsa decemlineata [Shi 2016]
- the lesion mimic mutant spl29, regenerated from the cultivar Zhonghua 11, exhibits spotted leaves and rapid leaf senescence from the seedling stage throughout the rest of its life cycle, and no enzymatic activity in the spl29 mutant. Functional complementation with LOC_Os08g10600 in the spl29 mutant; Oryza sativa Japonica Group [Wang 2015a]
- C307S (site-directed mutagenesis); Yersinia pseudotuberculosis [Patin 2015]
- D105A (site-directed mutagenesis, the mutant shows 50% reduced activity compared to the wild-type enzyme); Escherichia coli [Wang 2015b]
- D208A (GlcNAc-1-P UTase activity is 10% of the activity of wild-type ST0452 protein); Sulfurisphaera tokodaii [Zhang 2007b]
- D208A (enhanced UDP-N-acetylglucosamine diphosphorylase activity under optimal conditions); Sulfurisphaera tokodaii [Zhang 2007a]
- D208A (exhibits slightly weaker UDP-N-acetylglucosamine diphosphorylase activity than wild-type enzyme); Sulfurisphaera tokodaii [Zhang 2007a]
- D99A (no GlcNAc-1-P UTase activity); Sulfurisphaera tokodaii [Zhang 2007b]
- DELTA1-130 (deletion of N-terminus, very low activity); Escherichia coli [Pompeo 2001]
- DELTA1-182 (deletion of N-terminus, very low activity); Escherichia coli [Pompeo 2001]
- DELTA1-227 (deletion of N-terminus, very low activity); Escherichia coli [Pompeo 2001]
- DELTA1-233 (deletion of N-terminus, very low activity); Escherichia coli [Pompeo 2001]
- DELTA1-250 (deletion of N-terminus); Escherichia coli [Pompeo 2001]
- DELTA1-26 (deletion of N-terminus); Escherichia coli [Pompeo 2001]
- DELTA1-78 (deletion of N-terminus, very low activity); Escherichia coli [Pompeo 2001]
- DELTA227-456 (deletion of C-terminus); Escherichia coli [Pompeo 2001]
- DELTA250-456 (deletion of C-terminus, low activity); Escherichia coli [Pompeo 2001]
- DELTA331-456 (deletion of C-terminus, roughly 50% of activity); Escherichia coli [Pompeo 2001]
- E146A (exhibits slightly weaker UDP-N-acetylglucosamine diphosphorylase activity than wild-type enzyme); Sulfurisphaera tokodaii [Zhang 2007a]
- E146A (no GlcNAc-1-P UTase activity); Sulfurisphaera tokodaii [Zhang 2007b]
- E154D (site-directed mutagenesis in the GlcNAc-binding region, the mutant shows about 80% reduced activity compared to the wild-type enzyme); Escherichia coli [Wang 2015b]
- E154K (site-directed mutagenesis in the GlcNAc-binding region, the mutant shows about 90% reduced activity compared to the wild-type enzyme); Escherichia coli [Wang 2015b]
- E154L (site-directed mutagenesis in the GlcNAc-binding region, the mutant shows about 70% reduced activity compared to the wild-type enzyme); Escherichia coli [Wang 2015b]
- F383A (the mutant can use GalNAzMe-1-phosphate as substrate); Homo sapiens [Debets 2020]
- F383G (the mutant cannot use GalNAzMe-1-phosphate as substrate); Homo sapiens [Debets 2020]
- G108A (dramatically reduced activity, significant increase in melting temperature); Giardia intestinalis [Mok 2005b]
- G111A (very low activity); Homo sapiens, Saccharomyces cerevisiae [Mio 1998, Wang-Gillam 2000]
- G112A (traces of activity); Saccharomyces cerevisiae [Mio 1998]
- G114A (25% of activity); Saccharomyces cerevisiae [Mio 1998]
- G210A (dramatically reduced activity, significant decrease in melting temperature); Giardia intestinalis [Mok 2005b]
- G222A (traces of activity in forward and reverse reaction with N-acetyl-D-glucosamine 1-phosphate and N-acetyl-D-galactosamine 1-phosphate); Homo sapiens [Wang-Gillam 2000]
- G224A (low activity in forward and reverse reaction with N-acetyl-D-glucosamine 1-phosphate and N-acetyl-D-galactosamine 1-phosphate); Homo sapiens [Wang-Gillam 2000]
- G9A (GlcNAc-1-P UTase activity is less than 5%); Sulfurisphaera tokodaii [Zhang 2007b]

References:
[Pompeo 2001] Pompeo, F.; Bourne, Y.; Van Heijenoort, J.; Fassy, F.; Mengin-Lecreulx, D. Dissection of the bifunctional Escherichia coli N-acetylglucosamine-1-phosphate uridyltransferase enzyme into autonomously functional domains and evidence that trimerization is absolutely required for glucosamine-1-phosphate acetyltransferase activity and cell growth (2001), J. Biol. Chem., 276, 3833-3839.
[Pattabiraman 1961] Pattabiraman, T.N.; Bachhawat, B.K. Purification of uridine diphosphoacetylglucosamine pyrophosphorylase from sheep brain (1961), Biochim. Biophys. Acta, 50, 129-134.
[Strominger 1959] Strominger, J.L.; Smith, M.S. Uridine diphosphoacetylglucosamine pyrophosphorylase (1959), J. Biol. Chem., 234, 1822-1827.
[Szumilo 1996] Szumilo, T.; Zeng, Y.; Pastuszak, I.; Drake, R.; Szumilo, H.; Elbein, A.D. Purification to homogeneity and properties of UDP-GlcNAc (GalNAc) pyrophosphorylase (1996), J. Biol. Chem., 271, 13147-13154.
[Mio 1998] Mio, T.; Yabe, T.; Arisawa, M.; Yamada-Okabe, H. The eukaryotic UDP-N-acetylglucosamine pyrophosphorylases. Gene cloning, protein expression, and catalytic mechanism (1998), J. Biol. Chem., 273, 14392-14397.
[Wang-Gillam 1998] Wang-Gillam, A.; Pastuszak, I.; Elbein, A.D. A 17-amino acid insert changes UDP-N-acetylhexosamine pyrophosphorylase specificity from UDP-GalNAc to UDP-GlcNAc (1998), J. Biol. Chem., 273, 27055-27057.
[Wang-Gillam 2000] Wang-Gillam, A.; Pastuszak, I.; Stewart, M.; Drake, R.R.; Elbein, A.D. Identification and modification of the uridine-binding site of the UDP-GalNAc (GlcNAc) pyrophosphorylase (2000), J. Biol. Chem., 275, 1433-1438.
[Brown 1999] Brown, K.; Pompeo, F.; Dixon, S.; Mengin-Lecreulx, D.; Cambillau, C.; Bourne, Y. Crystal structure of the bifunctional N-acetylglucosamine 1-phosphate uridyltransferase from Escherichia coli: a paradigm for the related pyrophosphorylase superfamily (1999), EMBO J., 18, 4096-4107.
[Mok 2005b] Mok, M.T.; Edwards, M.R. Kinetic and physical characterization of the inducible UDP-N-acetylglucosamine pyrophosphorylase from Giardia intestinalis (2005), J. Biol. Chem., 280, 39363-39372.
[Maruyama 2007] Maruyama, D.; Nishitani, Y.; Nonaka, T.; Kita, A.; Fukami, T.A.; Mio, T.; Yamada-Okabe, H.; Yamada-Okabe, T.; Miki, K. Crystal structure of uridine-diphospho-N-acetylglucosamine pyrophosphorylase from Candida albicans and catalytic reaction mechanism (2007), J. Biol. Chem., 282, 17221-17230.
[Jagtap 2012] Jagtap, P.K.; Soni, V.; Vithani, N.; Jhingan, G.D.; Bais, V.S.; Nandicoori, V.K.; Prakash, B. Substrate bound crystal structures reveal features unique to Mycobacterium tuberculosis N-acetyl-glucosamine-1-phosphate uridyltransferase and a catalytic mechanism for acetyltransfer (2012), J. Biol. Chem., 287, 39524-39537.
[Santos Junior 2013] Santos Junior, M.; de Assis, S.; Goes-Neto, A.; Duarte, A.; Alves, R.; Comar, M.; Taranto, A. Structure-based drug design studies of UDP-N-acetylglucosamine pyrophosphosrylase, a key enzyme for the control of witches broom disease (2013), Chem. Cent. J., 7, 48.
[Arakane 2011] Arakane, Y.; Baguinon, M.C.; Jasrapuria, S.; Chaudhari, S.; Doyungan, A.; Kramer, K.J.; Muthukrishnan, S.; Beeman, R.W. Both UDP N-acetylglucosamine pyrophosphorylases of Tribolium castaneum are critical for molting, survival and fecundity (2011), Insect Biochem. Mol. Biol., 41, 42-50.
[Zhang 2010] Zhang, Z.; Akutsu, J.; Kawarabayasi, Y. Identification of novel acetyltransferase activity on the thermostable protein ST0452 from Sulfolobus tokodaii strain 7 (2010), J. Bacteriol., 192, 3287-3293.
[Zhang 2007a] Zhang, Z.; Akutsu, J.; Tsujimura, M.; Kawarabayasi, Y. Increasing in archaeal GlcNAc-1-P uridyltransferase activity by targeted mutagenesis while retaining its extreme thermostability (2007), J. Biochem., 141, 553-562.
[Zhang 2015] Zhang, Z.; Shimizu, Y.; Kawarabayasi, Y.; Extremophiles 19, 417-427 (2015) Characterization of the amino acid residues mediating the unique amino-sugar-1-phosphate acetyltransferase activity of the archaeal ST0452 protein
[Vithani 2014] Vithani, N.; Bais, V.; Prakash, B. GlmU (N-acetylglucosamine-1-phosphate uridyltransferase) bound to three magnesium ions and ATP at the active site (2014), Acta Crystallogr. Sect. F, 70, 703-708.
[Sharma 2015] Sharma, R.; Rani, C.; Mehra, R.; Nargotra, A.; Chib, R.; Rajput, V.; Kumar, S.; Singh, S.; Sharma, P.; Khan, I. Identification and characterization of novel small molecule inhibitors of the acetyltransferase activity of Escherichia coli N-acetylglucosamine-1-phosphate-uridyltransferase/glucosamine-1-phosphate-acetyltransferase (GlmU) (2015), Appl. Microbiol. Biotechnol., 100, 3071-3085.
[Patin 2015] Patin, D.; Bayliss, M.; Mengin-Lecreulx, D.; Oyston, P.; Blanot, D. Purification and biochemical characterisation of GlmU from Yersinia pestis (2015), Arch. Microbiol., 197, 371-378.
[Dziadek 2016] Dziadek, B.; Brzostek, A.; Grzybowski, M.; Fol, M.; Krupa, A.; Kryczka, J.; Plocinski, P.; Kurdowska, A.; Dziadek, J. Mycobacterium tuberculosis AtsG (Rv0296c), GlmU (Rv1018c) and SahH (Rv3248c) proteins function as the human IL-8-binding effectors and contribute to pathogen entry into human neutrophils (2016), PLoS ONE, 11, e0148030.
[Soni 2015] Soni, V.; Upadhayay, S.; Suryadevara, P.; Samla, G.; Singh, A.; Yogeeswari, P.; Sriram, D.; Nandicoori, V.K. Depletion of M. tuberculosis GlmU from infected murine lungs effects the clearance of the pathogen (2015), PLoS Pathog., 11, e1005235.
[Rani 2015] Rani, C.; Mehra, R.; Sharma, R.; Chib, R.; Wazir, P.; Nargotra, A.; Khan, I.A. High-throughput screen identifies small molecule inhibitors targeting acetyltransferase activity of Mycobacterium tuberculosis GlmU (2015), Tuberculosis, 95, 664-677.
[Urbaniak 2013] Urbaniak, M.D.; Collie, I.T.; Fang, W.; Aristotelous, T.; Eskilsson, S.; Raimi, O.G.; Harrison, J.; Navratilova, I.H.; Frearson, J.A.; van Aalten, D.M.; Ferguson, M.A. A novel allosteric inhibitor of the uridine diphosphate N-acetylglucosamine pyrophosphorylase from Trypanosoma brucei (2013), ACS Chem. Biol., 8, 1981-1987.
[Edwards 2015] Edwards, T.; Gardberg, A.; Phan, I.; Zhang, Y.; Staker, B.; Myler, P.; Lorimer, D. Structure of uridine diphosphate N-acetylglucosamine pyrophosphorylase from Entamoeba histolytica (2015), Acta Crystallogr. Sect. F, 71, 560-565.
[Humphreys 2013] Humphreys, G.B.; Jud, M.C.; Monroe, K.M.; Kimball, S.S.; Higley, M.; Shipley, D.; Vrablik, M.C.; Bates, K.L.; Letsou, A. Mummy, A UDP-N-acetylglucosamine pyrophosphorylase, modulates DPP signaling in the embryonic epidermis of Drosophila (2013), Dev. Biol., 381, 434-445.
[Shi 2016] Shi, J.F.; Fu, J.; Mu, L.L.; Guo, W.C.; Li, G.Q. Two Leptinotarsa uridine diphosphate N-acetylglucosamine pyrophosphorylases are specialized for chitin synthesis in larval epidermal cuticle and midgut peritrophic matrix (2016), Insect Biochem. Mol. Biol., 68, 1-12.
[Wang 2015a] Wang, Z.; Wang, Y.; Hong, X.; Hu, D.; Liu, C.; Yang, J.; Li, Y.; Huang, Y.; Feng, Y.; Gong, H.; Li, Y.; Fang, G.; Tang, H.; Li, Y. Functional inactivation of UDP-N-acetylglucosamine pyrophosphorylase 1 (UAP1) induces early leaf senescence and defence responses in rice (2015), J. Exp. Bot., 66, 973-987.
[Liu 2013] Liu, X.; Li, F.; Li, D.; Ma, E.; Zhang, W.; Zhu, K.Y.; Zhang, J. Molecular and functional analysis of UDP-N-acetylglucosamine pyrophosphorylases from the migratory locust, Locusta migratoria (2013), PLoS ONE, 8, e71970.
[Wang 2015b] Wang, S.; Fu, X.; Liu, Y.; Liu, X.W.; Wang, L.; Fang, J.; Wang, P.G. Probing the roles of conserved residues in uridyltransferase domain ofEscherichia coli K12 GlmU by site-directed mutagenesis (2015), Carbohydr. Res., 413, 70-74.
[Jagtap 2013] Jagtap, P.K.; Verma, S.K.; Vithani, N.; Bais, V.S.; Prakash, B. Crystal structures identify an atypical two-metal-ion mechanism for uridyltransfer in GlmU: its significance to sugar nucleotidyl transferases (2013), J. Mol. Biol., 425, 1745-1759.
[Tran 2013] Tran, A.T.; Wen, D.; West, N.P.; Baker, E.N.; Britton, W.J.; Payne, R.J. Inhibition studies on Mycobacterium tuberculosis N-acetylglucosamine-1-phosphate uridyltransferase (GlmU) (2013), Org. Biomol. Chem., 11, 8113-8126.
[Dadashipour 2018] Dadashipour, M.; Iwamoto, M.; Hossain, M.M.; Akutsu, J.I.; Zhang, Z.; Kawarabayasi, Y. Identification of a direct biosynthetic pathway for UDP-N-acetylgalactosamine from glucosamine-6-phosphate in thermophilic crenarchaeon Sulfolobus tokodaii (2018), J. Bacteriol., 200, e00048-18 .
[Zhang 2007b] Zhang, Z.; Akutsu, J.; Tsujimura, M.; Kawarabayasi, Y. Increasing in archaeal GlcNAc-1-P uridyltransferase activity by targeted mutagenesis while retaining its extreme thermostability (2007), J. Biochem., 141, 553-562 .
[Zhang 2005b] Zhang, Z.; Tsujimura, M.; Akutsu, J.; Sasaki, M.; Tajima, H.; Kawarabayasi, Y. Identification of an extremely thermostable enzyme with dual sugar-1-phosphate nucleotidylyltransferase activities from an acidothermophilic archaeon, Sulfolobus tokodaii strain 7 (2005), J. Biol. Chem., 280, 9698-9705 .
[Honda 2017b] Honda, Y.; Zang, Q.; Shimizu, Y.; Dadashipour, M.; Zhang, Z.; Kawarabayasi, Y. Increasing the thermostable sugar-1-phosphate nucleotidylyltransferase activities of the archaeal ST0452 protein through site saturation mutagenesis of the 97th amino acid position (2017), Appl. Environ. Microbiol., 83, e02291-16 .
[Sharma 2016b] Sharma, R.; Rani, C.; Mehra, R.; Nargotra, A.; Chib, R.; Rajput, V.; Kumar, S.; Singh, S.; Sharma, P.; Khan, I. Identification and characterization of novel small molecule inhibitors of the acetyltransferase activity of Escherichia coli N-acetylglucosamine-1-phosphate-uridyltransferase/glucosamine-1-phosphate-acetyltransferase (GlmU) (2016), Appl. Microbiol. Biotechnol., 100, 3071-3085 .
[Palaka 2019] Palaka, B.K.; Velmurugan Ilavarasi, A.; Sapam, T.D.; Kotapati, K.V.; Nallala, V.S.; Khan, M.B.; Ampasala, D.R. Molecular cloning, gene expression analysis, and in silico characterization of UDP-N-acetylglucosamine pyrophosphorylase from Bombyx mori (2019), Biotechnol. Appl. Biochem., 66, 880-899 .
[Patel 2020] Patel, H.M.; Palkar, M.; Karpoormath, R. Exploring MDR-TB inhibitory potential of 4-aminoquinazolines as Mycobacterium tuberculosis N-acetylglucosamine-1-phosphate uridyltransferase (GlmUMTB) inhibitors (2020), Chem. Biodivers., 17, e2000237 .
[Braden 2020] Braden, L.; Michaud, D.; Igboeli, O.O.; Dondrup, M.; Hamre, L.; Dalvin, S.; Purcell, S.L.; Kongshaug, H.; Eichner, C.; Nilsen, F.; Fast, M.D. Identification of critical enzymes in the salmon louse chitin synthesis pathway as revealed by RNA interference-mediated abrogation of infectivity (2020), Int. J. Parasitol., 50, 873-889 .
[Debets 2020] Debets, M.F.; Tastan, O.Y.; Wisnovsky, S.P.; Malaker, S.A.; Angelis, N.; Moeckl, L.K.R.; Choi, J.; Flynn, H.; Wagner, L.J.S.; Bineva-Todd, G.; Antonopoulos, A.; Cioce, A.; Browne, W.M.; Li, Z.; Briggs, D.C.; Douglas, H.L.; Hess, G.T.; Agbay, A.J.; Roustan, C.; Kjaer, S.; Haslam, S.M.; Snijders, A.P.; Bassik, M.C.; , M. Metabolic precision labeling enables selective probing of O-linked N-acetylgalactosamine glycosylation (2020), Proc. Natl. Acad. Sci. USA, 117, 25293-25301 .